# RPS6KB2 (ribosomal protein S6 kinase B2)

Organism: Homo sapiens
Source: iPTMnet

Substrates (phosphorylation sites) (4):
- EEF2K (eukaryotic elongation factor 2 kinase): S366 (neXtProt); PMID 11500364
- HNRNPA1 (heterogeneous nuclear ribonucleoprotein A1): S4 (RLIMS-P); S6 (RLIMS-P); PMID 25324306
- MXD1 (MAX dimerization protein 1): S145 (SIGNOR); PMID 18451027
- PDCD4 (programmed cell death 4): S67 (neXtProt); PMID 22431522
